STK4: innate immunity interactions
Curated in InnateDB. Organism: Homo sapiens.

AKT1 interacts with STK4 (physical association). anti bait coimmunoprecipitation, PMID 17932490; anti tag coimmunoprecipitation, PMID 17932490; coimmunoprecipitation, epithelial cell, embryonic kidney cell line, PMID 19940129; affinity chromatography technology, PMID 19940129; affinity chromatography technology, PMID 17932490
NME2 interacts with STK4 (physical association; STK4 dna). chromatin immunoprecipitation assay, epithelial cell of lung, lung adenocarcinoma cell line, PMID 25249619
Phosphorylation of STK4 by AKT1 (phosphorylation reaction; AKT1 as enzyme, STK4 as enzyme target). in-gel kinase assay, epithelial cell, embryonic kidney cell line, PMID 19940129